Pathway: patulin biosynthesis
Organism: Penicillium patulum (Penicillium griseofulvum)

Class: Mycotoxin biosynthesis

Member: 6-methylsalicylic acid synthase, UniProt P22367, EC 2.3.1.165
  3 malonyl-CoA + acetyl-CoA + NADPH + 3 H(+) = 6-methylsalicylate + 3 CO2 + NADP(+) + 4 CoA + H2O [RHEA:12240]
